# 2-carboxy-D-arabinitol-1-phosphate 1-phosphohydrolase
KEGG reaction R04167

## Equation
2-Carboxy-D-arabinitol 1-phosphate + H2O <=> 2-Carboxy-D-arabinitol + Orthophosphate

## Compounds
* H2O (C00001, H2O)
* Orthophosphate (C00009, H3PO4)
* 2-Carboxy-D-arabinitol (C03215, C6H12O7)
* 2-Carboxy-D-arabinitol 1-phosphate (C04234, C6H13O10P)

## Substrate-product pairs
* 2-Carboxy-D-arabinitol / 2-Carboxy-D-arabinitol 1-phosphate (RC00017)

## Enzymes
* 2-carboxy-D-arabinitol-1-phosphatase (EC 3.1.3.63)

## Cross-references
* RHEA: 17840
